Schematic showing proposed mechanism of ECM synthesis following CDH11 engagement
Cadherin-11 is a novel regulator of extracellular matrix synthesis and tissue mechanics. Sindhu Row, et al. J Cell Sci. 2016 Aug 1;129(15):2950-2961. PMC5004872, F7

Schematic showing proposed mechanism of ECM synthesis following CDH11 engagement. CDH11 engagement activates TGF-β and ROCK pathways as evidenced by phosphorylation of MYPT and Smad2. Activation of Rho–ROCK leads to actin polymerization and nuclear localization of MRTF-A. Phosphorylation of Smad2–Smad3 leads to increased levels of MYOCD. These two transcription factors, perhaps with the help of other co-factors such as SRF, bind to the SBE or CARG response elements leading to transcription of collagen and elastin as well as CDH11, indicating the presence of a positive-feedback loop. The dotted lines denote that the pathway is not fully defined.

Automatic matches of the figure's words to Homo sapiens gene names (unchecked): CDH11, RHO, MYOCD, SMAD2, SMAD3
